A lipid-related gene of Macaca mulatta (LIPID MAPS Proteome Database).

Cofactor: Note=Pyridoxal phosphate. ;
Similarity: Belongs to the class-I pyridoxal-phosphate-dependent aminotransferase family.
KEGG pathways: Biosynthesis of amino acids; Cysteine and methionine metabolism; Metabolic pathways; Methionine salvage pathway; Phenylalanine metabolism; Phenylalanine, tyrosine and tryptophan biosynthesis; Tyrosine metabolism; Ubiquinone and other terpenoid-quinone biosynthesis
GO function: L-tyrosine:2-oxoglutarate aminotransferase activity (IEA); pyridoxal phosphate binding (IEA)
GO process: 2-oxoglutarate metabolic process (IEA); biosynthetic process (IEA); glutamate metabolic process (IEA); tyrosine catabolic process (IEA)
GO component: mitochondrion (IEA)
Domains: Aminotransferase, class I/classII; NHTrfase_class1_PyrdxlP-BS; Pyridoxal phosphate-dependent transferase; Pyridoxal phosphate-dependent transferase, major region, subdomain 1; Pyridoxal phosphate-dependent transferase, major region, subdomain 2; Tyr_aminoTrfase_ubiquitination; Tyrosine_aminoTrfase; Tyrosine/nicotianamine aminotransferase; Tyrosine transaminase

Together, these records describe TAT, tyrosine aminotransferase (Macaca mulatta).